Text mining of the figure suggests these Homo sapiens genes: XK, GPI, TKT, COQ4, CS, HLA-DRB1

Caption: Transcriptional changes of genes involved in basic metabolism in Bgt during asexual development on Chancellor. DEGs are shown in red font. The relative expression levels at 3, 4, and 5 dpi are indicated using heat maps below or aside these genes. Solid and dotted arrows indicate one-step and multiple-step reactions during the catalytic process, respectively. The detail information of these genes is listed in Supplementary Table . AMY, α-amylase; FCK, FGGY carbohydrate kinase; SUC, sucrase; HK, hexokinase; GPI, glucose-6-phosphate isomerase; PFK, phospho-fructokinase; FBP, fructose-1,6-bisphosphatase; PGM, phosphoglucomutase; UGPase, UDP-glucose pyrophosphorylase; GYS, glycogen synthase; GBE, glycogen branching enzyme; SGI, self-glucosylating initiator of glycogen synthesis; XK, xylulose kinase; TKT, transketolase; TAT, transaldolase; KGD, α-ketoglutarate dehydrogenase; PDH, pyruvate dehydrogenase complex; IDH, isocitrate dehydrogenase; ACO, aconitase; MDH, malate dehydrogenase; CS, citrate synthase; SDH, succinate dehydrogenase; FR, fumarase; COX, cytochrome c oxidase complex; COQ4, ubiquinone biosynthesis protein COQ4; COb2, cytochrome b2 L-lactate cytochrome-c oxidoreductase; ICL, isocitratelyase; MS, malate synthase; KAT, β-ketoacyl-CoA thiolase; MFP, multifunctional enzyme of the peroxisomal fatty acid beta-oxidation pathway (carrying putative function of enoyl-CoA hydratase, 3-hydroxyacyl-CoA dehydrogenase and 3-hydroxyacyl-CoA epimerase); ECI, enoyl CoA isomerase; PDCR, peroxisomal 2,4-dienoyl-CoA reductase.
Paper: Transcriptome Analyses Shed New Insights into Primary Metabolism and Regulation of Blumeria graminis f. sp. tritici during Conidiation. Fan-Song Zeng, et al. Front Plant Sci. 2017;8:1146. PMC5492466, F3
Pathway figure: Transcriptional changes of genes involved in basic metabolism in Bgt during asexual development on Chancellor
